Regulon: YwrC regulon
Organism: Paenibacillus sp. JDR-2
Source: RegPrecise 3
Regulator type: Transcription factor
Size: 3 genes in 1 operons
Method: comparative genomics reconstruction; positions are relative to the first gene's start codon
Biological process: Metal homeostasis
Regulator family: AsnC
Regulator locus tag: Pjdr2_5904
Regulog: YwrC - Bacillales

Regulated operons:
Operon ywrC-ywrB-ywrA
  Site: ATGCATATGGTAA at -77 (score 4.9)
  ywrC (Pjdr2_5904): Transcriptional regulator, AsnC family
  ywrB (Pjdr2_5905): Chromate transporter family protein
  ywrA (Pjdr2_5906): Chromate transporter family protein
